Pathway: trans-cinnamate biosynthesis
Organism: Vitis vinifera (Grape)

Class: Phenylpropanoid metabolism

Sub-pathway: trans-cinnamate from L-phenylalanine
Step 1 of 1: Phenylalanine ammonia-lyase, gene PAL, UniProt P45735, EC 4.3.1.24
  L-phenylalanine = (E)-cinnamate + NH4(+) [RHEA:21384]
  Location: Cytoplasm
  Function: This is a key enzyme of plant metabolism catalyzing the first reaction in the biosynthesis from L-phenylalanine of a wide variety of natural products based on the phenylpropane skeleton.
  Evidence for the pathway: curator inference
